Equation: thiamine phosphate + ATP = thiamine diphosphate + ADP
Participants:
- thiamine phosphate [thiamine(1+) monophosphate(2−)]: CHEBI:37575; formula C12H16N4O4PS, charge -1; SMILES Cc1ncc(C[n+]2csc(CCOP(=O)([O-])[O-])c2C)c(N)n1
- ATP [ATP(4−)]: CHEBI:30616; formula C10H12N5O13P3, charge -4; SMILES Nc1ncnc2c1ncn2[C@@H]1O[C@H](COP(=O)([O-])OP(=O)([O-])OP(=O)([O-])[O-])[C@@H](O)[C@H]1O
- thiamine diphosphate [thiamine(1+) diphosphate(3−)]: CHEBI:58937; formula C12H16N4O7P2S, charge -2; SMILES Cc1ncc(C[n+]2csc(CCOP(=O)([O-])OP(=O)([O-])[O-])c2C)c(N)n1
- ADP [ADP(3−)]: CHEBI:456216; formula C10H12N5O10P2, charge -3; SMILES Nc1ncnc2c1ncn2[C@@H]1O[C@H](COP(=O)([O-])OP(=O)([O-])[O-])[C@@H](O)[C@H]1O
Reaction SMILES (left to right): CC1=NC(N)=C(C[N+]2=CSC(CCOP(=O)([O-])[O-])=C2C)C=N1.NC1=NC=NC2=C1N=CN2[C@@H]1O[C@H](COP(=O)([O-])OP(=O)([O-])OP(=O)([O-])[O-])[C@@H](O)[C@H]1O>>CC1=NC(N)=C(C[N+]2=CSC(CCOP(=O)([O-])OP(=O)([O-])[O-])=C2C)C=N1.NC1=NC=NC2=C1N=CN2[C@@H]1O[C@H](COP(=O)([O-])OP(=O)([O-])[O-])[C@@H](O)[C@H]1O
Status: approved, chemically balanced.

Enzymes curated in Swiss-Prot (27 proteins, 27 organisms):
- Escherichia coli (strain K12): thiL (P0AGG0; experimental; PMID:4567662)
- Pyrobaculum calidifontis (strain DSM 21063 / JCM 11548 / VA1): thiL (A3MTW6; experimental; PMID:26639844)
- Salmonella typhimurium (strain LT2 / SGSC1412 / ATCC 700720): thiL (P55881; experimental; PMID:9188462)
- Aquifex aeolicus (strain VF5): thiL (O67883; by sequence model)
- Archaeoglobus fulgidus (strain ATCC 49558 / DSM 4304 / JCM 9628 / NBRC 100126 / VC-16): thiL (O29525; by sequence model)
- Bacillus subtilis (strain 168): thiL (O05514; by sequence model)
- Buchnera aphidicola subsp. Acyrthosiphon pisum (strain APS) (Acyrthosiphon pisum symbiotic bacterium): thiL (P57532; by sequence model)
- Buchnera aphidicola subsp. Schizaphis graminum (strain Sg): thiL (Q8K9A5; by sequence model)
- Caulobacter vibrioides (strain ATCC 19089 / CIP 103742 / CB 15) (Caulobacter crescentus): thiL (Q9A8J2; by sequence model)
- Corynebacterium glutamicum (strain ATCC 13032 / DSM 20300 / JCM 1318 / BCRC 11384 / CCUG 27702 / LMG 3730 / NBRC 12168 / NCIMB 10025 / NRRL B-2784 / 534): thiL (Q8NQV0; by sequence model)
- Escherichia coli O157:H7: thiL (Q8XE87; by sequence model)
- Escherichia coli O6:H1 (strain CFT073 / ATCC 700928 / UPEC): thiL (P0AGG1; by sequence model)
- Haemophilus influenzae (strain ATCC 51907 / DSM 11121 / KW20 / Rd): thiL (Q57190; by sequence model)
- Halobacterium salinarum (strain ATCC 700922 / JCM 11081 / NRC-1) (Halobacterium halobium): thiL (Q9HNP1; by sequence model)
- Leptospira interrogans serogroup Icterohaemorrhagiae serovar Lai (strain 56601): thiL (Q8F0S9; by sequence model)
- Methanocaldococcus jannaschii (strain ATCC 43067 / DSM 2661 / JAL-1 / JCM 10045 / NBRC 100440) (Methanococcus jannaschii): thiL (Q60337; by sequence model)
- Methanopyrus kandleri (strain AV19 / DSM 6324 / JCM 9639 / NBRC 100938): thiL (Q8TXQ3; by sequence model)
- Methanospirillum hungatei JF-1 (strain ATCC 27890 / DSM 864 / NBRC 100397 / JF-1): thiL (Q2FSV9; by sequence model)
- Methanothermobacter thermautotrophicus (strain ATCC 29096 / DSM 1053 / JCM 10044 / NBRC 100330 / Delta H) (Methanobacterium thermoautotrophicum): thiL (O27447; by sequence model)
- Mycobacterium tuberculosis (strain ATCC 25618 / H37Rv): thiL (P9WG71; by sequence model)
- Mycobacterium tuberculosis (strain CDC 1551 / Oshkosh): thiL (P9WG70; by sequence model)
- Nitrosopumilus maritimus (strain SCM1): thiL (A9A3T2; by sequence model)
- Prochlorococcus marinus (strain SARG / CCMP1375 / SS120): thiL (Q7VEI9; by sequence model)
- Pyrococcus abyssi (strain GE5 / Orsay): thiL (Q9V1N8; by sequence model)
- Pyrococcus horikoshii (strain ATCC 700860 / DSM 12428 / JCM 9974 / NBRC 100139 / OT-3): thiL (O59497; by sequence model)
- Rhodopirellula baltica (strain DSM 10527 / NCIMB 13988 / SH1): thiL (Q7UPP0; by sequence model)
- Synechococcus elongatus (strain ATCC 33912 / PCC 7942 / FACHB-805) (Anacystis nidulans R2): thiL (Q54757; by sequence model)

Literature: PMID:18311927, PMID:4567662, PMID:9188462, PMID:26639844

Enzyme classification: EC 2.7.4.16, thiamine-phosphate kinase
Gene Ontology function: GO:0009030 thiamine-phosphate kinase activity
Cross-references: EcoCyc THI-P-KIN-RXN; MetaCyc THI-P-KIN-RXN; KEGG R00617
Rhea entry RHEA:15913.
